Relations between molecules in a Homo sapiens pathway from PathBank.
Pathway Commons derived these pairs by rule from the database's reactions. Any PMIDs belong to those reactions, and may not test the pair.

Each of water, carbon dioxide is consumed under control of CA1 [PMID 7574487, 11101628, 11172051, 11676494, 14600151].
water is used to produce hydron; hydrogencarbonate [PMID 7011879, 7574487, 7672338, 10677517, 10938543, 11101628 and 10 more].
carbon dioxide is used to produce hydron; hydrogencarbonate [PMID 120192, 234739, 1311094, 1554744, 2111324, 2169869 and 48 more].
CA1 controls production of hydron; hydrogencarbonate [PMID 7574487, 11101628, 11172051, 11676494, 14600151].
water reacts with carbon dioxide [PMID 7011879, 7574487, 7672338, 10677517, 10938543, 11101628 and 10 more].
CLCNKA controls transport of the chemical chloride [PMID 1315307, 1321750, 1379744, 1664410, 1849271, 2155780 and 47 more].
CLIC2 controls transport of the chemical chloride.
Found in complexes with one another: ATP4A, ATP4B [PMID 14681455, 17255364, 19064992].

Genes (5): ATP4A, ATP4B, CA1, CLCNKA, CLIC2
Small molecules (5): carbon dioxide; chloride; hydrogencarbonate; hydron; water

Pathway: Roxatidine Acetate Action Pathway